D-Arginine and D-ornithine metabolism (pathway)

ModelSEED model template for Gram-negative bacteria, version 7. Each reaction is followed by the functional roles that bring it into a model.

L-Arginine <=> D-Arginine (rxn00406; conditional)
H2O + D-Arginine <=> Urea + D-Ornithine (rxn01779; conditional)
H2O + O2 + D-Ornithine => NH3 + H2O2 + 2-Oxo-5-aminovalerate (rxn01778; conditional)
Ornithine <=> D-Ornithine (rxn00472; conditional)
D-Ornithine <=> 2,4-Diaminopentanoate (rxn01780; conditional)
H2O + NAD + 2,4-Diaminopentanoate <=> NADH + NH3 + H+ + 2-Amino-4-oxopentanoate (rxn02930; conditional)
H2O + NADP + 2,4-Diaminopentanoate <=> NADPH + NH3 + H+ + 2-Amino-4-oxopentanoate (rxn02931; conditional)
H2O + O2 + D-Arginine => NH3 + H2O2 + 2-Oxo-5-guanidinopentanoate (rxn02091; conditional)